Candidate Homo sapiens genes, from OCR of the figure and alias matching: EGFR, DUSP10, ISCU, RHOB, MARCKS, RECK, JMY, PPARA, MSN, NOB1, CD274, PKM

Caption: Target mRNAs and enriched pathways of hsa-miR-326 and hsa-miR-21miRNA and miRNA target are represented with square and diamond, respectively. Green diamond represents the target enriched in the pathway, and red diamond represents the target that is not enriched in the pathway; circle represents a significantly enriched pathway (the larger the node, the more significant the pathway; the darker the color, the greater the proportion of genes enriched in this pathway).
Paper: The mRNA–miRNA–lncRNA Regulatory Network and Factors Associated with Prognosis Prediction of Hepatocellular Carcinoma. Bo Hu, et al. Genomics Proteomics Bioinformatics. 2021 Dec;19(6):913-925. PMC9402792, F5
Pathway figure: MRNA–miRNA–lncRNA Regulatory Network and Factors Associated with Prognosis Prediction of Hepatocellular Carcinoma
